Reaction: kynurenate + a reduced two electron carrier + O2 = 7,8-dihydro-7,8-dihydroxykynurenate + Acceptor
Not balanced or not checked.
Compounds:
- kynurenate (MNXM1113; chebi:58454), C10H6NO3, charge -1, SMILES O=C([O-])C1=NC2=C(C=CC=C2)C(O)=C1
- a reduced two electron carrier (MNXM36; metacycM:Donor-H2), H4*, charge 0, SMILES [H][*]([H])([H])[H]
- O2 (MNXM735438; chebi:15379), O2, charge 0, SMILES O=O
- 7,8-dihydro-7,8-dihydroxykynurenate (MNXM1535; chebi:58015), C10H8NO5, charge -1, SMILES O=C([O-])C1=CC(O)=C2C=CC(O)C(O)C2=N1
- Acceptor (MNXM8975; keggC:C00028)

The same reaction in each source database:
- MetaCyc: kynurenate + dioxygen + a reduced two electron carrier => 7,8-dihydro-7,8-dihydroxykynurenate + an oxidized electron carrier
- ModelSEED: O2 + Kynurenate + Donor-H2 = 7,8-Dihydro-7,8-dihydroxykynurenate + Acceptor

Names: kynurenate 7,8-hydroxylase; KYNURENINE-78-HYDROXYLASE-RXN.c; kynurenate,hydrogen-donor:oxygen oxidoreductase (hydroxylating); kynurenic acid hydroxylase; kynurenic hydroxylase; kynurenine 7,8-hydroxylase
EC numbers: 1.14.99.2 (kynurenine 7,8-hydroxylase)
Source identifiers: MetaCyc KYNURENINE-78-HYDROXYLASE-RXN, ModelSEED rxn19996
MetaNetX MNXR115998
